Schematic model of signaling pathways implicated in tumor cell VM
Tumor Cell Vasculogenic Mimicry. Richard E.B. Seftor, et al. Am J Pathol. 2012 Oct;181(4):1115-1125. PMC4851740, Figure 3

Schematic model of signaling pathways implicated in tumor cell VM. Only signaling molecules that have been specifically modulated using antisense oligonucleotides, small inhibitory RNAs, blocking antibodies, small molecule inhibitors, or transient transfections, with demonstrated ability to directly affect VM, are depicted. These molecules are categorized as vascular (red), embryonic/stem cell (green), tumor microenvironment (purple), and hypoxia signaling pathways (blue). Molecules shaded with two different colors demonstrate overlap between major VM signaling pathways. Involvement of Gal-3, IL-8, cAMP, and EPAC 1/Rap1 in VM has been previously reviewed by Seftor et al. Question marks indicate the potential involvement of a protein and/or downstream effector protein or proteins in modulating VM in aggressive cancer cells, for which the underlying signaling pathway or pathways are not yet clearly defined. EP3, prostaglandin E receptor EP3 subtype (encoded by PTGER3).

Possible Homo sapiens genes, matched automatically to the figure's text: CDH5, NODAL, EPHA2, NOTCH4, TWIST1, TF, MMP14, MMP2
